MCC-555-induced NAG-1 expression is mediated in part by KLF4
MCC-555-induced NAG-1 expression is mediated in part by KLF4. Maria Cekanova, et al. Eur J Pharmacol. ;637(1-3):30-37. PMC2878920, F6

We propose three signaling pathways regulating the expression of NAG-1 by PPARγ agonists leading to apoptosis in human colorectal cancer cells. The first pathway of NAG-1 regulation is mediated by the activation of PPARγ receptor and binding to the PPARγ responsive element (PPRE) of the KLF4 promoter to transactivate KLF4 expression. The KLF4, as a transcription factor, binds and transactivates NAG-1 expression. The silencing of PPARγ and its antagonist, GW9662, inhibited the expression of KLF4, providing evidence of a PPARγ-dependent pathway. The second pathway of NAG-1 regulation involves PPARγ-independent regulation possibly through the transcription factor EGR-1 after PPARγ treatment (troglitazone) (). The third pathway illustrates posttranscriptional modifications of NAG-1 leading to increasing expression of NAG-1 by PPARγ agonists (MCC-555) ().

Automatic matches of the figure's words to Homo sapiens gene names (unchecked): KLF4, GDF15, EGR1
